2-Hydroxy-6-oxo-(2'-aminophenyl)-hexa-2,4-dienoate (cpd05041) in ModelSEED biochemistry

formula C12H10NO4, charge -1, mass 232.0; SMILES Nc1ccccc1C(=O)/C=C\C=C(\O)C(=O)[O-]; InChIKey AFPIGEHQFVBSJA-TZFLZTJBSA-M

Synonyms: (2E,4E)-6-(2-aminophenyl)-2-hydroxy-6-oxohexa-2,4-dienoate; (E,E)-6-(2-aminophenyl)-2-hydroxy-6-oxohexa-2,4-dienoate; 2-hydroxy-6-oxo-(2'-aminobiphenyl)-hexa-2,4-dienoate; 2-hydroxy-6-oxo-(2'-aminobiphenyl)-hexa-2,4-dienoic acid; 6-(2-aminophenyl)-2-hydroxy-6-oxohexa-2,4-dienoate; 6-(2-aminophenyl)-2-hydroxy-6-oxohexa-2,4-dienoic acid

KEGG C08062; MetaCyc CPD-12502; ChEBI 60885

Formed in:
- O2 + 2'-Aminobiphenyl-2,3-diol => H+ + 2-Hydroxy-6-oxo-(2'-aminophenyl)-hexa-2,4-dienoate (rxn03715, EC 1.13.11.-, 1.13.11.39)
Consumed in:
- H2O + 2-Hydroxy-6-oxo-(2'-aminophenyl)-hexa-2,4-dienoate => H+ + Anthranilate + Oxopent-4-enoate (rxn03666, EC 3.7.1.-, 3.7.1.13)